17beta-estradiol 17-dehydrogenase / 3alpha(17beta)-hydroxysteroid dehydrogenase (NAD+) / 3-oxoacyl-[acyl-carrier protein] reductase alpha subunit
KEGG ortholog K13370
Symbol: HSD17B8
EC: 1.1.1.62, 1.1.1.239

Reactions catalysed
  Testosterone + NAD+ <=> Androstenedione + NADH + H+ (R01836)
  Estradiol-17beta + NAD+ <=> Estrone + NADH + H+ (R02352)
  Estradiol-17beta + NADP+ <=> Estrone + NADPH + H+ (R02353)
  Estriol + NAD+ <=> 16alpha-Hydroxyestrone + NADH + H+ (R04681)
  Estriol + NADP+ <=> 16alpha-Hydroxyestrone + NADPH + H+ (R04682)
  11beta,17beta-Dihydroxy-4-androsten-3-one + NAD+ <=> 11beta-Hydroxyandrost-4-ene-3,17-dione + NADH + H+ (R08945)
  11beta,17beta-Dihydroxy-4-androsten-3-one + NADP+ <=> 11beta-Hydroxyandrost-4-ene-3,17-dione + NADPH + H+ (R08980)

Pathways
  Fatty acid biosynthesis (map00061)
  Steroid hormone biosynthesis (map00140)
  Metabolic pathways (map01100)
  Fatty acid metabolism (map01212)
  map04900 (map04900)

Modules
  Fatty acid biosynthesis in mitochondria, animals (M00873)
  C19-Steroid hormone biosynthesis, pregnenolone => testosterone => dihydrotestosterone (M00976)

Functional classification
  Enzymes > 1. Oxidoreductases > 1.1  Acting on the CH-OH group of donors > 1.1.1  With NAD+ or NADP+ as acceptor > 1.1.1.62  17beta-estradiol 17-dehydrogenase
  Enzymes > 1. Oxidoreductases > 1.1  Acting on the CH-OH group of donors > 1.1.1  With NAD+ or NADP+ as acceptor > 1.1.1.239  3alpha(17beta)-hydroxysteroid dehydrogenase (NAD+)

Genes in model organisms
  Homo sapiens (human): HSD17B8
  Mus musculus (house mouse): Hsd17b8
  Drosophila melanogaster (fruit fly): CG3603
  Caenorhabditis elegans (nematode): dhs-25, dhs-11
  Rattus norvegicus (rat): Hsd17b8
  Danio rerio (zebrafish): hsd17b8

Cross-references
  GO: 0004303 0047035

References
  Ohno S et al. Expression in E. coli and tissue distribution of the human homologue of the mouse Ke 6 gene, 17beta-hydroxysteroid dehydrogenase type 8. Mol Cell Biochem 309:209-15 (2008) doi:10.1007/s11010-007-9637-9
  Chen Z et al. 17beta-hydroxysteroid dehydrogenase type 8 and carbonyl reductase type 4 assemble as a ketoacyl reductase of human mitochondrial FAS. FASEB J 23:3682-91 (2009) doi:10.1096/fj.09-133587
